Organism: Homo sapiens
Source: CollecTRI2
Regulator class: candidate transcription cofactor
Content: signed links from curated resources and from text mining of abstracts (ExTRI2); counts in brackets are statements of an increase or a decrease

Activated targets (23):
- TPX2 (TPX2 microtubule nucleation factor): ExTRI2; PMID 34988076
- CDH2 (cadherin 2): ExTRI2; PMID 35712661
- PCNA (proliferating cell nuclear antigen): ExTRI2 (2 up, 0 down); PMID 30166860, 25647262
- ATR (ATR checkpoint kinase): ExTRI2; PMID 31061066
- CCNB1 (cyclin B1): ExTRI2; PMID 30166860
- VIM (vimentin): ExTRI2; PMID 35712661
- MAPK8 (mitogen-activated protein kinase 8): ExTRI2; PMID 30232806
- MAPK1 (mitogen-activated protein kinase 1): ExTRI2; PMID 30232806
- HIF1A (hypoxia inducible factor 1 subunit alpha): ExTRI2 (3 up, 0 down); PMID 31773719
- TREM1 (triggering receptor expressed on myeloid cells 1): ExTRI2; PMID 38197217
- MMP9 (matrix metallopeptidase 9): ExTRI2; PMID 27774979
- MMP7 (matrix metallopeptidase 7): ExTRI2; PMID 28678825
- BCL2 (BCL2 apoptosis regulator): ExTRI2; PMID 27774979
- BAX (BCL2 associated X, apoptosis regulator): ExTRI2; PMID 27774979
- POU5F1 (POU class 5 homeobox 1): ExTRI2 (2 up, 0 down); PMID 31213919, 31773719
- MMP2 (matrix metallopeptidase 2): ExTRI2 (2 up, 0 down); PMID 27774979, 25647262
- NANOG (Nanog homeobox): ExTRI2 (4 up, 0 down); PMID 36541373, 31213919, 31773719
- MYC (MYC proto-oncogene, bHLH transcription factor): ExTRI2; PMID 28678825
- SOX2 (SRY-box transcription factor 2): ExTRI2 (2 up, 0 down); PMID 31213919, 31773719
- CHEK1 (checkpoint kinase 1): ExTRI2; PMID 31061066
- TLR3 (toll like receptor 3): ExTRI2; PMID 38197217
- FEN1 (flap structure-specific endonuclease 1): ExTRI2; PMID 30166860
- CTNNB1 (catenin beta 1): ExTRI2; PMID 35712661

Repressed targets (2):
- CD24 (CD24 molecule): ExTRI2 (2 up, 1 down); PMID 31213919, 31773719
- CD44 (CD44 molecule (IN blood group)): ExTRI2 (2 up, 1 down); PMID 31213919, 31773719

Targets with no sign in the literature, given a positive sign by the database's default rules (4):
- BCL2L1 (BCL2 like 1): ExTRI2; PMID 35753437
- COL11A2 (collagen type XI alpha 2 chain): ExTRI2; PMID 35753437
- MAP1LC3A (microtubule associated protein 1 light chain 3 alpha): ExTRI2; PMID 35753437
- TAT (tyrosine aminotransferase): ExTRI2; PMID 34194479

Regulator: HMGB3 (high mobility group box 3)
